An enzyme class
Reactions measured:
- L-Glutamate + GTP + Coenzyme F420-0 <-> Phosphate + GDP + Coenzyme F420-1

EC 6.3.2.31, coenzyme F420-0:L-glutamate ligase (SABIO-RK enzyme)
Other names: L-glutamate:coenzyme F420-0 ligase (GDP-forming); CofE-AF; MJ0768; CofE
Class: Ligases > Forming carbon-nitrogen bonds > Acid--amino-acid ligases (peptide synthases)